Photocatalytic ROS generation by titanium dioxide nanoparticles leading to visual dysfunction and reduced larval survival via retinal photoreceptor oxidative damage
Adverse outcome pathway 649, AOP-Wiki. Short name: TiO₂ photocatalytic neurotoxicity leading to visual impairment in fish

No key events are listed yet.

Known modulating factors:
Modulating Factor (MF) | Influence or Outcome | KER(s) involved
| |